MNXR175430: beta-hydroxydecanoyl thioester dehydrase

Reaction: O-(S-2E-decenoylpantetheine-4'-phosphoryl)-L-serine residue + H2O = (R)-3-Hydroxydecanoyl-[acyl-carrier protein]
Not balanced or not checked.
EC numbers: 4.2.1.60 (Transferred entry: 4.2.1.59)

The same reaction in each source database:
- ModelSEED rxn19686 (beta-hydroxydecanoyl thioester dehydrase; (3R)-3-hydroxydecanoyl-[acyl-carrier protein] hydro-lyase; (3R)-3-hydroxydecanoyl-[acyl-carrier-protein] hydro-lyase; 3-hydroxydecanoyl-[acyl-carrier-protein] dehydratase; 3-hydroxydecanoyl-acyl carrier protein dehydrase; 3-hydroxydecanoyl-acyl carrier protein dehydratase; D-3-hydroxydecanoyl-[acyl-carrier protein] dehydratase; FABAUNSATDEHYDR-RXN.c; FabA; HDDase; beta-hydroxyacyl-ACP dehydrase; beta-hydroxyacyl-acyl carrier protein dehydratase; beta-hydroxydecanoate dehydrase; beta-hydroxydecanoyl thiol ester dehydrase): (R)-3-Hydroxydecanoyl-[acyl-carrier protein] = H2O + Trans-D2-decenoyl-ACPs
- ModelSEED rxn38098 (beta-hydroxydecanoyl thioester dehydrase; (3R)-3-hydroxydecanoyl-[acyl-carrier protein] hydro-lyase; (3R)-3-hydroxydecanoyl-[acyl-carrier-protein] hydro-lyase; 3-hydroxydecanoyl-[acyl-carrier-protein] dehydratase; 3-hydroxydecanoyl-acyl carrier protein dehydrase; 3-hydroxydecanoyl-acyl carrier protein dehydratase; D-3-hydroxydecanoyl-[acyl-carrier protein] dehydratase; FABAUNSATDEHYDR-RXN.d; FabA; HDDase; beta-hydroxyacyl-ACP dehydrase; beta-hydroxyacyl-acyl carrier protein dehydratase; beta-hydroxydecanoate dehydrase; beta-hydroxydecanoyl thiol ester dehydrase): (R)-3-Hydroxydecanoyl-[acyl-carrier protein] = H2O + Trans-D2-decenoyl-ACPs
